Regulated operon: trnB
Organism: Bacillus subtilis 168
Source: DBTBS 4.1

Genes; Synonyms; Direction; Genome position; function, COG ID and conserved groups, where given
rrnB-16S; -; 3176132..3177681; ribosomal RNA-16S
rrnB-23S; -; 3173037..3175963; ribosomal RNA-23S
rrnB-5S; -; 3172866..3172981; ribosomal RNA-5S
trnB-Val; trnE, trnE; -; 3172769..3172844; transfer RNA-Val
trnB-Thr; trnE, trnE; -; 3172661..3172736; transfer RNA-Thr
trnB-Lys; trnE, trnE; -; 3172548..3172623; transfer RNA-Lys
trnB-Leu1; trnE, trnE; -; 3172451..3172537; transfer RNA-Leu
trnB-Gly1; trnE, trnE; -; 3172371..3172445; transfer RNA-Gly
trnB-Leu2; trnE, trnE; -; 3172268..3172356; transfer RNA-Leu
trnB-Arg; trnE, trnE; -; 3172185..3172261; transfer RNA-Arg
trnB-Pro; trnE, trnE; -; 3172093..3172169; transfer RNA-Pro
trnB-Ala; trnE, trnE; -; 3172012..3172087; transfer RNA-Ala
trnB-Met1; trnE, trnE; -; 3171918..3171994; transfer RNA-Met
trnB-Met3; trnB-Ile1, trnE, trnE; -; 3171839..3171915; transfer RNA-Met
trnB-Ser1; trnE, trnE; -; 3171741..3171832; transfer RNA-Ser
trnB-Met2; trnE, trnE; -; 3171647..3171723; transfer RNA-Met
trnB-Asp; trnE, trnE; -; 3171559..3171635; transfer RNA-Asp
trnB-Phe; trnE, trnE; -; 3171471..3171546; transfer RNA-Phe
trnB-His; trnE, trnE; -; 3171378..3171453; transfer RNA-His
trnB-Gly2; trnE, trnE; -; 3171294..3171367; transfer RNA-Gly
trnB-Ile2; trnE, trnE; -; 3171202..3171278; transfer RNA-Ile
trnB-Asn; trnE, trnE; -; 3171117..3171191; transfer RNA-Asn
trnB-Ser2; trnE, trnE; -; 3171023..3171113; transfer RNA-Ser
trnB-Glu; trnE, trnE; -; 3170923..3170997; transfer RNA-Glu
Operon evidence: Genome analysis
Reference: Green CJ, et al. (1985)
Comments:
Binding factor
Regulation; Location; Absolute position; Binding seq.(cis-element); Experimental evidence
SigA; Promoter; -48:+17; 3178892..3178956; TTTAAAAAACTATTGCAATAAATAAATACAGGTGTTATATTATTAAACGTCGCTGATGCACAGCG
Stewart GC, et al. (1983): S1 Estrem ST, et al. (1999): ND
SigA; Promoter; -43:+20; 3178799..3178861; AAAAAAGTTGTTGACAAAAAAGAAGCTGAATGTTATATTAGTAAAGCTGCTTCATTGAGAAGT
Stewart GC, et al. (1983): S1
Terminator sequence; Absolute position; Position from stop codon; Free energy [kcal/mol]
Downstream of
AGAAGCCTTGCATATCCTGCAAGGTTTTTTTGTTTTTAT >>>>>>> <<<<<<<
trnB-Met3
GTATAAGCGCTTTCAGGAAAGGGCTTTTTTTTATTTCTTC >>>>>>>> <<<<<<<
trnB-Ser1
